Pathway figure: Pathway altered on both transcriptomic and epigenomic levels
Paper: pathCHEMO, a generalizable computational framework uncovers molecular pathways of chemoresistance in lung adenocarcinoma. Nusrat J. Epsi, et al. Commun Biol. 2019;2:334. PMC6731276, F1
Text mining of the figure suggests these Homo sapiens genes: VIP, POMC, CALCB, LHB, ADRB1, HRH2, CALCRL, HTR6, MC2R, MC4R, PTGIR, GNG2, GNG7, APC, ADCYAP1

Caption: Schematic representation of pathway altered on both transcriptomic and epigenomic levels. Pathway genes affected on transcriptomic and epigenomic levels in G alpha (s) signalling events pathway are represented by ovals, where their colors correspond to either over-expression (red), under-expression (blue) or no differential expression (white). Small satellite circles represent over-methylation (red) or under-methylation (blue)
